Pathway figure: Proposed mechanism of action of yerba maté on the modulation of the PI3K-AKT signaling pathway
Paper: The Positive Effects of Yerba Maté (Ilex paraguariensis) in Obesity. Alessandra Gambero, et al. Nutrients. 2015 Feb;7(2):730-750. PMC4344557, Figure 2
Candidate Homo sapiens genes, from OCR of the figure and alias matching: CTNNB1, PDK1, IRS1, IRS2, AKT2
